MNXR151195: reaction in the MetaNetX namespace

Reaction: a 1-phosphatidyl-1D-myo-inositol 3-phosphate (MNXM726040) + phosphate (MNXM9) = 1-phosphatidyl-1D-myo-inositol 3,5-bisphosphate (MNXM731561) + H2O (WATER)
Mass and charge balanced.
EC numbers: 3.1.3

The same reaction in each source database:
- MetaCyc RXN-10938: 1-phosphatidyl-1D-myo-inositol 3,5-bisphosphate + H2O => a 1-phosphatidyl-1D-myo-inositol 3-phosphate + phosphate
